Pathway figure: BMI1, ARF, MDM2, MDM4, E4F1, and p53 proteins shuttle between different subcellular compartments where they control different metabolic functions
Paper: The p53 Pathway and Metabolism: The Tree That Hides the Forest. Airelle Lahalle, et al. Cancers (Basel). 2021 Jan;13(1):133. PMC7796211, F2
Text mining of the figure suggests these Homo sapiens genes: MDM4, MDM2, E4F1, ATF4, BMI1

Caption: The BMI1, ARF, MDM2, MDM4, E4F1, and p53 proteins shuttle between different subcellular compartments where they control different metabolic functions. Enz, metabolic enzyme; Ub, ubiquitin.
